PACRG: innate immunity interactions
Curated in InnateDB. Organism: Homo sapiens.

- APP physically associates with PACRG (physical association). protein array, PMID 21832049